MNXR146923: acid--CoA ligase (GDP-forming)

Reaction: GDP (MNXM1103285) + an acyl-CoA (MNXM729253) + phosphate (MNXM9) = GTP (MNXM1103553) + CoA (MNXM727276) + a carboxylate (MNXM739617)
Not balanced or not checked.
Compounds:
- GDP (MNXM1103285; chebi:58189), C10H12N5O11P2, charge -3, SMILES NC1=NC2=C(N=CN2[C@@H]2O[C@H](COP(=O)([O-])OP(=O)([O-])[O-])[C@@H](O)[C@H]2O)C(=O)N1
- an acyl-CoA (MNXM729253; metacycM:ACYL-COA), C22H31N7O17P3S*, charge -4, SMILES [*]C(=O)SCCNC(=O)CCNC(=O)[C@H](O)C(C)(C)COP(=O)([O-])OP(=O)([O-])OC[C@H]1O[C@@H](N2C=NC3=C2N=CN=C3N)[C@H](O)[C@@H]1OP(=O)([O-])[O-]
- phosphate (MNXM9; chebi:43474), HO4P, charge -2, SMILES [H]OP(=O)([O-])[O-]
- GTP (MNXM1103553; chebi:37565), C10H12N5O14P3, charge -4, SMILES NC1=NC2=C(N=CN2[C@@H]2O[C@H](COP(=O)([O-])OP(=O)([O-])OP(=O)([O-])[O-])[C@@H](O)[C@H]2O)C(=O)N1
- CoA (MNXM727276; chebi:57287), C21H32N7O16P3S, charge -4, SMILES CC(C)(COP(=O)([O-])OP(=O)([O-])OC[C@H]1O[C@@H](N2C=NC3=C2N=CN=C3N)[C@H](O)[C@@H]1OP(=O)([O-])[O-])[C@@H](O)C(=O)NCCC(=O)NCCS
- a carboxylate (MNXM739617; metacycM:Carboxylates), CO2*, charge -1, SMILES [*]C(=O)[O-]
EC numbers: 6.2.1.10 (acid--CoA ligase (GDP-forming))

The same reaction in each source database:
- MetaCyc ACID--COA-LIGASE-GDP-FORMING-RXN: a carboxylate + coenzyme A + GTP => an acyl-CoA + GDP + phosphate
